Pathway figure: ICP10PK-mediated protection of uninfected neurons
Paper: Multi-targeted neuroprotection by the HSV-2 gene ICP10PK includes robust bystander activity through PI3-K/Akt and/or MEK/ERK-dependent neuronal release of vascular endothelial growth factor and fractalkine. Jennifer M. Laing, et al. J Neurochem. ;112(3):662-676. PMC3787133, F8
Possible Homo sapiens genes, matched automatically to the figure's text: PIK3CD, PIK3CA, AKT1, MAPK3, MCM7, AKT2, MCM6, MCM9, PIK3R4, AKT3, MCM5, MCM4, TNF, MCM2, MAPK1, PIK3CG, VEGFB, PIK3R3, CWC22, VEGFC, MCM3, VEGFA, PIK3CB, MCMDC2, PIK3R5, MAP2K1, IL10, VEGFD, PGF, PIK3R6, MAP2K2, MCM8

Caption: Schematic representation of ICP10PK-mediated protection of uninfected neurons. ICP10PK infection of primary hippocampal cultures activates Ras and its downstream signaling pathways MEK/ERK and PI3-K/Akt. Activation of both pathways stimulates increased release of VEGF; activation of the MEK/ERK pathway also stimulates increased release of FKN. VEGF protects hippocampal cultures from NMDA-induced apoptosis through direct neuron-neuron cross-talk. FKN has paracrine activity in microglia, inducing them to release increased levels of IL-10 and decreased levels of TNF-α. This altered cytokine balance protects uninfected hippocampal cultures from NMDA-induced apoptosis (bidirectional neuron-microglia cross-talk).
